Organism: Saccharomyces cerevisiae S288C
Source: CYC2008 curated catalogue

Subunits:
- PEX10
- PEX12
- PEX2

Method: Affinity Capture-Western
References: PMID 12667447

Complex: RING finger peroxin complex